APBA2: pathway-derived functional interactions
Reactome functional interaction network. Organism: Homo sapiens.

APBA2 is functionally linked, without direction, to [same complex, shared input] APP.